CGB5 (Homo sapiens): relations recorded in Comparative Toxicogenomics Database (part 1 of 2)
Pathway Commons computed the links between genes from records about chemicals. Many just mean that two genes share a chemical or a treatment in the cited papers.

CGB5 catalyses a step that follows the step catalysed by ADCYAP1 [PMID 7733904, 19541795]; ADIPOQ [PMID 18931039, 19541795]; ADRB1 [PMID 11562432, 12761341, 14502278, 14730417, 15060759, 17200720 and 3 more]; ADRB2 [PMID 10516654, 10952688, 11562432, 12920204, 14730417, 16036225 and 7 more]; ADRB3 [PMID 10952688, 14730417, 19541795]; AKR1C3 [PMID 16263811, 19010312, 20036328, 26049154, 26377646]; ALPP [PMID 1495895, 22429990, 26049154, 26377646]; AR [PMID 22107839, 26049154, 26377646]; AVP [PMID 19541795, 20683494]; AVPR2 [PMID 19541795, 20683494, 33638691]; CALCA [PMID 15297469, 17295025, 18463244, 19541795]; CGA [PMID 19541795, 20378682, 21642635, 21737371, 22451503, 23071612 and 4 more]; CNR1 [PMID 10422789, 11730719, 17953657, 19541795, 27429655]; CNR2 [PMID 17558435, 19541795, 27429655]; CRH [PMID 19541795, 20702571]; CRHR1 [PMID 19541795, 20702571]; CYP11B2 [PMID 12783697, 26049154, 26377646]; CYP17A1 [PMID 21427057, 22429990, 26049154, 26377646, 34536543]; CYP19A1 [PMID 12568797, 16030167, 16054388, 16949385, 22429990, 26049154 and 1 more]; CYP3A7 [PMID 15985487, 22429990]; DRD1 [PMID 19541795]; DRD2 [PMID 17958328, 19541795]; ESR1 [PMID 19541795, 19766106]; ESR2 [PMID 19541795, 19766106]; FSHB [PMID 7655650, 8263139, 15070871, 18535249, 19541795, 22429990 and 3 more].
CGB5 catalyses a step that follows the step catalysed by FSHR [PMID 19541795]; GCG [PMID 19541795, 25191754]; GHRH [PMID 19541795, 22308467]; GIP [PMID 19541795, 25191754]; GIPR [PMID 19541795, 25191754]; GLP1R [PMID 19541795, 25191754]; GNAL [PMID 15598656, 19541795]; GNAS [PMID 11895442, 15598656, 19541795]; GPBAR1 [PMID 17963371, 19541795]; HCAR2 [PMID 17124637, 19541795, 20655299]; HCAR3 [PMID 19237584, 19541795]; HRH1 [PMID 2419744, 19541795]; HRH2 [PMID 9187264, 9681472, 12065605, 19541795]; HSD17B1 [PMID 16054388, 22429990]; HSD17B2 [PMID 16054388, 18855374, 22429990]; HSD17B3 [PMID 17071532, 17158782, 26049154, 26377646]; HSD17B4 [PMID 16054388, 22429990]; HSD17B7 [PMID 16054388, 22429990]; HSD3B1 [PMID 16054388, 26049154, 26377646]; HTR1A [PMID 11356925, 19541795, 20580787]; HTR1B [PMID 11134654, 19541795]; HTR7 [PMID 10720076, 14578406, 19509219, 19541795]; IGF2 [PMID 22429990, 24055520]; IL1B [PMID 8904084, 17709599, 19541795]; IL4 [PMID 12230500, 19541795].
CGB5 catalyses a step that follows the step catalysed by IL6 [PMID 22429990]; LEP [PMID 11342529, 19541795]; LHB [PMID 2667955, 6430271, 7589908, 8263139, 11466222, 19541795 and 7 more]; LHCGR [PMID 19541795]; MTNR1B [PMID 20207350, 26049154, 26377646]; PDE4B [PMID 19541795]; PEBP1 [PMID 19541795, 26670611]; PRL [PMID 956353, 2943108, 8977754, 9334596, 12650681, 26049154 and 1 more]; PTGER2 [PMID 19541795]; PTGER4 [PMID 19541795]; PTHLH [PMID 10600786, 19541795]; SHBG [PMID 16926255, 22429990]; SLC6A2 [PMID 17234900, 19541795]; SLC6A3 [PMID 15764732, 17234900, 19541795]; SLC6A4 [PMID 17234900, 19541795]; SST [PMID 19541795, 22056254]; SSTR2 [PMID 19541795, 22056254]; STS [PMID 16054388, 22429990]; TAAR1 [PMID 19541795]; TNF [PMID 16030167, 22429990]; TSHB [PMID 19541795, 21072367, 21123444]; TSHR [PMID 19541795, 21123444]; VIP [PMID 7733904, 19541795]; VIPR2 [PMID 7733904, 19541795]; WNT5A [PMID 19541795, 20685861].
CGB5 catalyses a step that precedes the step catalysed by ABCC3 [PMID 8263139, 18191855, 19368227, 20130263, 22429990, 22461451 and 2 more]; AGT [PMID 16085667, 18191855, 18832102, 19368227, 19541795, 20130263 and 12 more]; AKR1C2 [PMID 11158055, 16085667, 18191855, 18832102, 19368227, 19541795 and 12 more]; AKR1C3 [PMID 16085667, 18191855, 18832102, 19010312, 19368227, 19541795 and 15 more]; AKR1C4 [PMID 11158055, 16085667, 18191855, 18832102, 19368227, 19541795 and 12 more]; AKR1D1 [PMID 16085667, 18191855, 18624455, 18832102, 19368227, 19541795 and 12 more]; CGA [PMID 2544411, 7589908, 7655650, 8263139, 11559018, 12207160 and 35 more]; COMT [PMID 22285433, 22429990]; CXCL8 [PMID 15780010, 16085667, 18191855, 18832102, 19368227, 19541795 and 12 more]; CYP19A1 [PMID 9435150, 16024248, 16030167, 16054388, 16569475, 19541795 and 5 more]; CYP1A1 [PMID 10910964, 11186135, 15142886, 15377160, 15507517, 15805301 and 4 more]; CYP1A2 [PMID 10910964, 15961252, 16790556, 22429990]; CYP1B1 [PMID 10910964, 11074351, 15142886, 15285606, 15377160, 15507517 and 6 more]; CYP2C19 [PMID 9714305, 19541795, 20667998, 21427060]; CYP3A4 [PMID 2271712, 2544411, 7589908, 7655650, 8263139, 9047321 and 31 more]; CYP3A5 [PMID 2544411, 7589908, 7655650, 8263139, 11559018, 12207160 and 8 more]; DHRS11 [PMID 22429990, 30926317]; FLG [PMID 2544411, 7589908, 7655650, 8263139, 11559018, 12207160 and 10 more]; FSHB [PMID 2544411, 7589908, 7655650, 8263139, 11559018, 12207160 and 37 more]; HADH [PMID 10600649, 22429990]; HSD17B1 [PMID 16054388, 18855374, 19541795, 20667998, 21427060, 22429990]; HSD17B12 [PMID 16166196, 17280614, 17641292, 19541795, 20667998, 21427060]; HSD17B2 [PMID 16054388, 19541795, 20667998, 21427060, 22429990]; HSD17B4 [PMID 16054388, 19541795, 20667998, 21427060, 22429990]; HSD17B7 [PMID 16054388, 19541795, 20667998, 21427060, 22429990].
CGB5 catalyses a step that precedes the step catalysed by IGF2 [PMID 19541795, 20667998, 21427060, 24055520]; IL4 [PMID 18555068, 23688403]; INHBA [PMID 16085667, 18191855, 18832102, 19368227, 19541795, 20130263 and 12 more]; INS [PMID 11889176, 19541795, 20667998, 21427060]; LHB [PMID 2544411, 7589908, 7655650, 8263139, 11559018, 11889176 and 41 more]; PAEP [PMID 8263139, 17649829, 18191855, 19368227, 20130263, 22429990 and 2 more]; PRL [PMID 2544411, 6643949, 7589908, 7655650, 8263139, 11559018 and 6 more]; SLC22A7 [PMID 15901346, 18555068]; SRD5A1 [PMID 16085667, 18191855, 18832102, 19368227, 19541795, 20130263 and 13 more]; SULT1A1 [PMID 11181495, 16517757, 17433394, 22429990]; SULT1A3 [PMID 11181495, 22429990]; SULT1E1 [PMID 11301044, 18161906, 19646966, 22429990, 23959441]; TGFB1 [PMID 16085667, 18191855, 18635743, 18832102, 19368227, 19541795 and 13 more]; UGT1A1 [PMID 15117964, 15472229, 15593333, 15769885, 16051636, 17898154 and 6 more]; UGT1A10 [PMID 15117964, 15472229, 22429990]; UGT1A3 [PMID 15117964, 15472229, 22429990, 30776358]; UGT1A7 [PMID 15117964, 15502008, 22429990]; UGT1A8 [PMID 15117964, 15472229, 17898154, 22429990]; UGT1A9 [PMID 15472229, 22429990]; UGT2B7 [PMID 15472229, 16051636, 17898154, 22429990].
CGB5 changes the state of ABCG5 [PMID 16085667, 17055487, 18191855, 18832102, 19368227, 19541795 and 12 more]; ABCG8 [PMID 16085667, 17055487, 18191855, 18832102, 19368227, 19541795 and 12 more]; ACYP1 [PMID 8263139, 18191855, 19368227, 20130263, 22429990, 22461451 and 2 more]; ADORA1 [PMID 8263139, 18191855, 19368227, 19698761, 20130263, 22429990 and 2 more]; AGR2 [PMID 8263139, 18191855, 19368227, 20130263, 20531310, 22429990 and 2 more]; AGT [PMID 8263139, 18191855, 19368227, 19698761, 20130263, 22429990 and 2 more]; AHR [PMID 8263139, 10478797, 15026081, 16085667, 16489025, 16675542 and 21 more]; AICDA [PMID 8263139, 18191855, 19139166, 19368227, 20130263, 22429990 and 2 more]; AKT1 [PMID 8263139, 18191855, 19368227, 19435893, 20130263, 22429990 and 2 more]; APP [PMID 8263139, 12182891, 18191855, 19368227, 20130263, 22429990 and 2 more]; AR [PMID 2544411, 6835285, 7589908, 7655650, 8263139, 9182867 and 96 more]; ARF6 [PMID 8263139, 18191855, 19368227, 20130263, 22429990, 22461451 and 2 more]; ARNT [PMID 8263139, 16675542, 18191855, 19368227, 20130263, 22071320 and 5 more]; ARRB2 [PMID 20667998, 22461451, 23347875, 25191754]; ATP4A [PMID 8263139, 18191855, 19368227, 20130263, 22429990, 22461451 and 2 more]; BECN1 [PMID 8263139, 18191855, 19368227, 20130263, 21034808, 22429990 and 2 more]; BID [PMID 8263139, 12574206, 16085667, 16413991, 18191855, 18832102 and 18 more]; BLOC1S1 [PMID 8263139, 18191855, 19368227, 20130263, 22429990, 22461451 and 3 more]; BRCA1 [PMID 8263139, 16417649, 16489025, 18191855, 19368227, 20130263 and 4 more]; BRD8 [PMID 8263139, 18191855, 19368227, 20130263, 22429990, 22461451 and 3 more]; BTRC [PMID 8263139, 18191855, 19368227, 20130263, 22429990, 22461451 and 2 more]; C2CD3 [PMID 8263139, 18191855, 19368227, 20130263, 22429990, 22461451 and 2 more]; CACNA1E [PMID 8263139, 18191855, 19368227, 20130263, 22429990, 22461451 and 2 more]; CACNB3 [PMID 8263139, 18191855, 19368227, 20130263, 22429990, 22461451 and 2 more]; CAD [PMID 8263139, 16675542, 18191855, 19368227, 20130263, 22429990 and 2 more].
CGB5 changes the state of CAPN1 [PMID 8263139, 18191855, 19368227, 20130263, 22429990, 22461451 and 2 more]; CARM1 [PMID 8263139, 18191855, 19368227, 20130263, 20360387, 20667998 and 4 more]; CASP3 [PMID 8263139, 15615701, 16085667, 18191855, 18832102, 19095654 and 20 more]; CASP9 [PMID 8263139, 18191855, 19368227, 20130263, 22429990, 22461451 and 2 more]; CATSPERE [PMID 8263139, 18191855, 19368227, 20130263, 22429990, 22461451 and 2 more]; CBX3 [PMID 8263139, 18191855, 19368227, 20130263, 22429990, 22461451 and 2 more]; CCDC158 [PMID 8263139, 18191855, 19368227, 20130263, 22429990, 22461451 and 2 more]; CCDC47 [PMID 8263139, 18191855, 19368227, 20130263, 22429990, 22461451 and 2 more]; CCL2 [PMID 8263139, 10614622, 16317058, 18191855, 19368227, 20130263 and 3 more]; CCN5 [PMID 8263139, 18191855, 19368227, 20130263, 22429990, 22461451 and 2 more]; CCND1 [PMID 8263139, 9705214, 18191855, 19368227, 19838210, 20130263 and 3 more]; CCNE1 [PMID 8263139, 18191855, 19368227, 20130263, 22429990, 22461451 and 2 more]; CCNG2 [PMID 8263139, 18191855, 19368227, 20130263, 22429990, 22461451 and 2 more]; CD58 [PMID 8263139, 18191855, 19368227, 20130263, 22429990, 22461451 and 2 more]; CDC14A [PMID 8263139, 18191855, 19368227, 20130263, 22429990, 22461451 and 2 more]; CDK2 [PMID 8263139, 9705214, 16085667, 18191855, 18832102, 18850315 and 14 more]; CDK4 [PMID 8263139, 9705214, 18191855, 19368227, 20130263, 22429990 and 2 more]; CDKN1A [PMID 8263139, 9705214, 16085667, 18191855, 18832102, 18850315 and 16 more]; CDKN1B [PMID 16085667, 18191855, 18832102, 18850315, 19368227, 19541795 and 12 more]; CEBPB [PMID 8263139, 17395694, 18191855, 19368227, 20130263, 22429990 and 2 more]; CHD9 [PMID 8263139, 18191855, 19368227, 20130263, 22429990, 22461451 and 2 more]; CHRNA3 [PMID 8263139, 11711029, 18191855, 19368227, 20130263, 22429990 and 2 more]; CHRNA4 [PMID 8263139, 11517245, 16085667, 18191855, 18832102, 19368227 and 13 more]; CHRNB2 [PMID 8263139, 11517245, 16085667, 18191855, 18832102, 19368227 and 13 more]; CHRNB4 [PMID 8263139, 11711029, 18191855, 19368227, 20130263, 22429990 and 2 more].
CGB5 changes the state of CNOT1 [PMID 8263139, 18191855, 19368227, 20130263, 22429990, 22461451 and 2 more]; COG3 [PMID 8263139, 18191855, 19368227, 20130263, 22429990, 22461451 and 2 more]; COMT [PMID 8263139, 18191855, 19368227, 20130263, 22429990, 22461451 and 2 more]; CREBBP [PMID 8263139, 16417649, 17872375, 18191855, 19368227, 19620290 and 12 more]; CRH [PMID 16085667, 18191855, 18832102, 19368227, 19541795, 20130263 and 12 more]; CRHR1 [PMID 16085667, 18191855, 18832102, 19368227, 19541795, 20130263 and 12 more]; CSF2 [PMID 8263139, 16317058]; CTNNB1 [PMID 8263139, 18191855, 19368227, 20130263, 22429990, 22461451 and 3 more]; CTSD [PMID 2278856, 7498097, 7909315, 8263139, 8384872, 8385571 and 9 more]; CXCL1 [PMID 8263139, 16317058]; CXCL12 [PMID 8263139, 18191855, 19368227, 20130263, 20549624, 22429990 and 2 more]; CXCL8 [PMID 2544411, 7589908, 7655650, 8263139, 11559018, 12207160 and 12 more]; CYC1 [PMID 8263139, 18191855, 19368227, 20130263, 22429990, 22461451 and 2 more]; CYP17A1 [PMID 14522586, 16085667, 18191855, 18832102, 19368227, 19541795 and 12 more]; CYP19A1 [PMID 16039845, 16085667]; CYP1A1 [PMID 8263139, 15026081, 15837795, 15964790, 16675542, 18191855 and 7 more]; CYP1B1 [PMID 8263139, 18191855, 19368227, 19563207, 20130263, 22071320 and 4 more]; CYP2A6 [PMID 8263139, 17646279, 18191855, 19368227, 20130263, 22429990 and 2 more]; CYP2C9 [PMID 8263139, 16085667, 18191855, 18832102, 19368227, 19541795 and 13 more]; CYP3A4 [PMID 8263139, 9047321, 18191855, 19368227, 20130263, 22429990 and 2 more]; DEK [PMID 8263139, 18191855, 19368227, 20130263, 22429990, 22461451 and 2 more]; DHRS9 [PMID 8263139, 18191855, 19368227, 20130263, 20404318, 22429990 and 2 more]; DHX30 [PMID 8263139, 18191855, 19368227, 20130263, 22429990, 22461451 and 2 more]; DISC1 [PMID 16293762, 20667998, 22461451, 23347875]; DNAJA3 [PMID 8263139, 18191855, 19368227, 20130263, 22429990, 22461451 and 2 more].
CGB5 changes the state of DNAJB11 [PMID 8263139, 18191855, 19368227, 20130263, 22429990, 22461451 and 2 more]; DNMT1 [PMID 8263139, 18191855, 19368227, 20130263, 20631324, 22429990 and 3 more]; DNMT3B [PMID 8263139, 18191855, 19368227, 20130263, 22429990, 22461451 and 2 more]; DYSF [PMID 8263139, 18191855, 19368227, 20130263, 22429990, 22461451 and 2 more]; E2F1 [PMID 8263139, 18191855, 19368227, 20130263, 22429990, 22461451 and 2 more]; EDN1 [PMID 8263139, 16085667, 18191855, 18832102, 19368227, 19541795 and 13 more]; EFHD2 [PMID 8263139, 18191855, 19368227, 20130263, 22429990, 22461451 and 2 more]; EFR3A [PMID 8263139, 18191855, 19368227, 20130263, 22429990, 22461451 and 2 more]; EGFR [PMID 8263139, 18191855, 19368227, 20130263, 22429990, 22461451 and 2 more]; EIF2S1 [PMID 8263139, 18191855, 19368227, 20130263, 22429990, 22461451 and 2 more]; ENAH [PMID 8263139, 18191855, 19368227, 20130263, 22429990, 22461451 and 2 more]; EP300 [PMID 8263139, 16489025, 18191855, 18487222, 19368227, 20048160 and 13 more]; ERG [PMID 19541795, 20601956, 20667998, 21427060]; ESR1 [PMID 2544411, 7589908, 7655650, 8263139, 8858116, 9048584 and 218 more]; ESR2 [PMID 2544411, 7589908, 7655650, 8263139, 8650195, 9492041 and 84 more]; ESRRG [PMID 8263139, 18191855, 19368227, 20130263, 22429990, 22461451 and 2 more]; EZH2 [PMID 8263139, 18191855, 19368227, 20130263, 22429990, 22461451 and 2 more]; FAS [PMID 8263139, 18191855, 19139166, 19368227, 20130263, 22429990 and 2 more]; FHL2 [PMID 8263139, 15666801, 18191855, 19368227, 20130263, 22429990 and 2 more]; FLNC [PMID 8263139, 18191855, 19368227, 20130263, 22429990, 22461451 and 2 more]; FLT1 [PMID 8263139, 18191855, 19368227, 19828145, 20130263, 22429990 and 2 more]; FOS [PMID 8263139, 17157789, 18191855, 19368227, 20130263, 22429990 and 2 more]; FOXA1 [PMID 8263139, 22258452]; FOXM1 [PMID 8263139, 18191855, 19368227, 20130263, 20208560, 22429990 and 2 more]; FOXO1 [PMID 8263139, 16085667, 18191855, 18832102, 19368227, 19541795 and 13 more].
CGB5 changes the state of FSHB [PMID 2544411, 7589908, 7655650, 8263139, 11559018, 12207160 and 7 more]; G6PC1 [PMID 8263139, 16085667, 18191855, 18832102, 19368227, 19541795 and 13 more]; GAS6 [PMID 8263139, 20048160]; GATA2 [PMID 8263139, 22258452]; GH1 [PMID 8263139, 15772906, 16085667, 18191855, 18832102, 19368227 and 13 more]; GIPC1 [PMID 8263139, 18191855, 19368227, 20130263, 22429990, 22461451 and 2 more]; GLP1R [PMID 20667998, 22461451, 23347875, 25191754]; GLUD1 [PMID 8263139, 18191855, 19368227, 20130263, 22429990, 22461451 and 2 more]; GNA12 [PMID 8263139, 18191855, 19368227, 20130263, 22429990, 22461451 and 2 more]; GNAQ [PMID 8263139, 18191855, 19368227, 20130263, 22429990, 22461451 and 5 more]; GNB3 [PMID 8263139, 18191855, 19368227, 20130263, 22429990, 22461451 and 2 more]; GNRH1 [PMID 8263139, 10566683, 16085667, 18191855, 18832102, 19368227 and 13 more]; GPC4 [PMID 8263139, 18191855, 19368227, 20130263, 22429990, 22461451 and 2 more]; GPER1 [PMID 8263139, 17088055, 18191855, 19368227, 20130263, 21300668 and 6 more]; GPS2 [PMID 8263139, 18191855, 19368227, 19858209, 20130263, 22429990 and 2 more]; GREB1 [PMID 8263139, 18191855, 19368227, 20068169, 20130263, 20846786 and 8 more]; GRK2 [PMID 20667998, 22461451, 23347875, 25191754]; GSK3B [PMID 8263139, 18191855, 19368227, 20130263, 22429990, 22461451 and 2 more]; GSN [PMID 8263139, 18191855, 19368227, 20130263, 22429990, 22461451 and 2 more]; H1-3 [PMID 8263139, 18191855, 19368227, 20130263, 22429990, 22461451 and 2 more]; H19 [PMID 8263139, 17962382, 18191855, 19368227, 20130263, 22429990 and 2 more]; HDAC1 [PMID 8263139, 16489025, 18191855, 19368227, 20130263, 22429990 and 3 more]; HELZ2 [PMID 8263139, 18191855, 19368227, 20130263, 22429990, 22461451 and 3 more]; HNF4A [PMID 8263139, 16085667, 18191855, 18832102, 19368227, 19541795 and 13 more]; HOXA10 [PMID 8263139, 15236964, 15890768, 18191855, 19368227, 20130263 and 3 more].
CGB5 changes the state of HOXB9 [PMID 8263139, 18191855, 19368227, 20130263, 22429990, 22461451 and 2 more]; HOXC6 [PMID 8263139, 18191855, 19368227, 20130263, 22429990, 22461451 and 2 more]; HR [PMID 8263139, 18191855, 19368227, 20130263, 22429990, 22461451 and 2 more]; HRH2 [PMID 20667998, 22461451, 23347875]; HSD11B1 [PMID 2544411, 7589908, 7655650, 8263139, 11559018, 12207160 and 10 more]; HSD17B10 [PMID 8263139, 16085667, 18191855, 18832102, 19368227, 19541795 and 14 more]; HSD17B2 [PMID 8263139, 18191855, 19368227, 20130263, 21972996, 22429990 and 2 more]; HSDL2 [PMID 8263139, 18191855, 19368227, 20130263, 22429990, 22461451 and 2 more]; HSF2 [PMID 8263139, 17395694, 18191855, 19368227, 20130263, 22429990 and 2 more]; HSPA7 [PMID 8263139, 18191855, 19368227, 20130263, 22429990, 22461451 and 2 more]; HSPB1 [PMID 8263139, 11174852, 18191855, 19368227, 19698761, 20130263 and 3 more]; HSPB8 [PMID 8263139, 18191855, 19368227, 20130263, 22071320, 22429990 and 3 more]; HSPH1 [PMID 8263139, 18191855, 19368227, 20130263, 22429990, 22461451 and 2 more]; HTR1A [PMID 8263139, 18191855, 19368227, 20130263, 21990073, 22429990 and 2 more]; IDH3A [PMID 8263139, 18191855, 19368227, 20130263, 22429990, 22461451 and 2 more]; IGF1 [PMID 2544411, 7589908, 7655650, 8263139, 11559018, 12207160 and 24 more]; IGF1R [PMID 8263139, 16024245, 18191855, 19368227, 19815064, 20130263 and 4 more]; IGF2 [PMID 8263139, 16037384, 18191855, 19368227, 20130263, 22429990 and 2 more]; IGFBP1 [PMID 8263139, 16085667, 18191855, 18832102, 19368227, 19541795 and 14 more]; IGFBP2 [PMID 8263139, 15809018, 16085667, 18191855, 18832102, 19368227 and 13 more]; IGFBP3 [PMID 2544411, 7589908, 7655650, 8263139, 11559018, 12207160 and 21 more]; IL11 [PMID 8263139, 16085667, 18191855, 18832102, 19368227, 19541795 and 13 more]; IL12A [PMID 8263139, 16085667, 18191855, 18832102, 19368227, 19541795 and 13 more]; IL12B [PMID 8263139, 16085667, 18191855, 18832102, 19368227, 19541795 and 13 more]; IL1B [PMID 8263139, 16934544, 18191855, 19368227, 20130263, 22429990 and 2 more].